Reaction: a [protein]-L-serine = D-serine residue
Mass and charge balanced.
Compounds:
- a [protein]-L-serine (MNXM728742; metacycM:Protein-L-serines), C3H5NO2*2, charge 0, SMILES [*]N[C@@H](CO)C([*])=O
- D-serine residue (MNXM737052; chebi:29998), C3H5NO2*2, charge 0, SMILES [*]N[C@H](CO)C([*])=O

The same reaction in each source database:
- MetaCyc: a [protein]-L-serine = a [protein]-D-serine

Names: protein-serine epimerase
EC numbers: 5.1.1.16 (protein-serine epimerase)
Source identifiers: MetaCyc 5.1.1.16-RXN
MetaNetX MNXR149164
